D-alanine degradation in Pseudomonas savastanoi pv. phaseolicola (strain 1448A / Race 6) (Pseudomonas syringae pv. phaseolicola (strain 1448A / Race 6))

Class: Amino-acid degradation

Sub-pathway: NH(3) and pyruvate from D-alanine
Step 1 of 1: D-amino acid dehydrogenase, gene dadA (PSPPH_0223), UniProt Q48PZ1, EC 1.4.99.-
  a D-alpha-amino acid + A + H2O = a 2-oxocarboxylate + AH2 + NH4(+) [RHEA:18125]
  Cofactors: FAD
